Glycolysis in Cryptococcus deneoformans (strain JEC21 / ATCC MYA-565) (Cryptococcus neoformans var. neoformans serotype D)

Class: Carbohydrate degradation

Sub-pathway: pyruvate from D-glyceraldehyde 3-phosphate
Step 1 of 5: Glyceraldehyde-3-phosphate dehydrogenase, gene GPD (CNF03160), UniProt P0CN74, EC 1.2.1.12
  D-glyceraldehyde 3-phosphate + phosphate + NAD(+) = (2R)-3-phospho-glyceroyl phosphate + NADH + H(+) [RHEA:10300]
  Location: Cytoplasm
